References for The Actinobacterial 1 TMS Holin (A-1 Holin) Family (TC 1.E.32)
============================================================

Delisle, A.L., G.J. Barcak, and M. Guo. (2006). Isolation and expression of the lysis genes of Actinomyces naeslundii phage Av-1. Appl. Environ. Microbiol. 72: 1110-1117.